PTPN13 (Homo sapiens): relations recorded in Comparative Toxicogenomics Database
Gene-to-gene relations here were derived automatically, often by joining two papers through a shared chemical. They need not mean that one gene acts on the other.

PTPN13 has its expression controlled by NOG [PMID 27188386].
PTPN13 has its state changed by AQP7 [PMID 11972053, 32406909]; AQP9 [PMID 11972053, 19341753, 32406909]; AS3MT [PMID 28537708, 32406909]; CTSL [PMID 23968587, 32406909]; GSTO1 [PMID 16930657, 32406909]; PNP [PMID 12928150, 19248796, 32406909]; SLCO1B1 [PMID 16479312, 32406909].
PTPN13 is affected by (-)-epigallocatechin 3-gallate [PMID 22079256]; 17beta-estradiol [PMID 14664709, 16202921, 19484750, 19619570, 21185374]; 2,3,7,8-tetrachlorodibenzodioxine [PMID 19619570]; 4,4'-sulfonyldiphenol [PMID 31601247]; Arsenic [PMID 32525701]; Copper [PMID 30911355]; FR900359 [PMID 37730182]; LY 117018 [PMID 15876410]; Lactic Acid [PMID 30851411]; N(alpha)-methyl-L-tryptophan [PMID 31054353]; S-(1,2-dichlorovinyl)-L-cysteine [PMID 35811015]; Vincristine [PMID 23649840]; all-trans-retinoic acid [PMID 33167477]; aristolochic acid A [PMID 33212167]; arsenite(3-) [PMID 32406909]; benzo[a]pyrene [PMID 20064835, 27901495]; bisphenol A [PMID 26794494, 29275510, 31601247, 32156529]; cadmium atom [PMID 35301059]; chelator [PMID 30911355]; chromium(6+) [PMID 30690063]; copper(II) oxide [PMID 22077320]; curcumin [PMID 15713895]; dorsomorphin [PMID 27188386]; doxorubicin [PMID 16001973]; fonofos [PMID 22847954].
PTPN13 is affected by formaldehyde [PMID 20655997]; fulvestrant [PMID 31601247]; glycidyl methacrylate [PMID 36641056]; irinotecan [PMID 15956246]; lipopolysaccharide [PMID 35811015]; methylmercury chloride [PMID 28001369]; parathion [PMID 22847954]; potassium chromate [PMID 22079256, 22714537]; potassium dichromate [PMID 23718831]; raloxifene hydrochloride [PMID 15876410]; sunitinib [PMID 31533062]; temozolomide [PMID 31758290]; terbufos [PMID 22847954]; thapsigargin [PMID 22378314]; trichostatin A [PMID 24935251, 26272509, 27188386]; valproic acid [PMID 17292431, 23179753, 24935251, 25979313, 26272509, 27188386 and 1 more]; zoledronic acid [PMID 24714768].
PTPN13 is in a complex with G3BP1.